enabled by CPX-777 Scer
Organism: Saccharomyces cerevisiae S288C
Type: Gene Ontology causal activity model

Activities:
1. activity of CPX-777 [direct assay: PMID 11731479]
   occurs in: chromatin [PMID 11731479, PMID 9094309]

Gene products: CPX-777